Pathway figure: Psychological Stress-Induced Pathogenesis of Alopecia Areata: Autoimmune and Apoptotic Pathways
Paper: Psychological Stress-Induced Pathogenesis of Alopecia Areata: Autoimmune and Apoptotic Pathways. Dongkyun Ahn, et al. Int J Mol Sci. 2023 Jul;24(14):11711. PMC10380371, F1
Text mining of the figure suggests these Homo sapiens genes: SPACA9, SPG21, CRH, NGF, TNF, NTRK1, NGFR, IL15, HLA-C

Caption: A schematic detailing the psychopathology of alopecia areata. Autoimmune and apoptotic pathways are detailed; however, only approximate flows are shown, and detailed signaling processes are excluded for conciseness. The autoimmune pathway, the major pathway in alopecia areata development, is indicated by a thick line; ligands associated with the autoimmune pathway are shown in blue. The reason for which neurogenic inflammation stimulates hair follicles to enter the catagen phase early is unclear; therefore, this is indicated by a dotted line. The apoptotic pathway, the minor pathway in alopecia areata development, is indicated by a thin line; ligands associated with the apoptotic pathway are shown in green. The apoptotic pathway interacts with the autoimmune pathway by downregulating the expression of tropomyosin receptor kinase A and upregulating the expression of the p75 neurotrophin receptor, which also contributes to the early entry into the catagen phase; therefore, this is indicated by a line with an intermediate thickness. Abbreviations: CRH, corticotropin-releasing hormone; NGF, nerve growth factor; TNF-α, tumor necrosis factor-α; TrkA, tropomyosin receptor kinase A; p75NTR, p75 neurotrophin receptor; CD8+ T cell, cluster of differentiation 8+ T cell; IL-15, interleukin 15; IFN-γ, interferon-gamma; and MHC, major histocompatibility complex.
